ModelSEED model template for archaea, version 6. Each reaction is followed by the functional roles that bring it into a model.

L-Tyrosine <=> NH3 + 4-Coumarate (rxn00530; conditional)
H+ + 4-Coumarate => CO2 + 4-Vinylphenol (rxn02118; conditional)
NADPH + H+ + 4-Coumaroyl-CoA => NADP + CoA + p-Coumaraldehyde (rxn01181; conditional)
NADPH + H+ + p-Coumaraldehyde <=> NADP + p-Coumaryl alcohol (rxn02814; conditional)
UDP-glucose + p-Coumaryl alcohol <=> UDP + p-Coumaryl alcohol 4-O-glucoside (rxn02815; conditional)
NADP + CoA + Caffeyl aldehyde <=> NADPH + H+ + Caffeoyl-CoA (rxn01425; conditional)
ATP + CoA + Caffeate => PPi + AMP + H+ + Caffeoyl-CoA (rxn01427; conditional)
ATP + CoA + (E)-Cinnamate => PPi + AMP + H+ + Cinnamoyl-CoA (rxn01613; conditional)
NADP + CoA + Cinnamaldehyde <=> NADPH + H+ + Cinnamoyl-CoA (rxn01815; conditional)
H2O + Sinapine <=> H+ + Choline + Sinapate (rxn01714; conditional)
ATP + CoA + Sinapate => PPi + AMP + H+ + Sinapoyl-CoA (rxn01590; conditional)
NADPH + H+ + Sinapoyl-CoA => NADP + CoA + Sinapaldehyde (rxn01589; conditional)
NADPH + H+ + Sinapaldehyde <=> NADP + Sinapyl alcohol (rxn02758; conditional)
H2O + Syringin <=> D-Glucose + Sinapyl alcohol (rxn02574; conditional)
O2 + Caffeate => 2 H+ + 3-(2-Carboxyethenyl)-cis,cis-muconate (rxn02413; conditional)
S-Adenosyl-L-methionine + Caffeate <=> S-Adenosyl-homocysteine + H+ + Ferulate (rxn02414; conditional)
ATP + CoA + Ferulate => PPi + AMP + H+ + Feruloyl-CoA (rxn01571; conditional)
  requires: Feruloyl-CoA synthetase OR trans-feruloyl-CoA synthase (EC 6.2.1.34)
NADP + CoA + Ferulaldehyde <=> NADPH + H+ + Feruloyl-CoA (rxn01570; conditional)
H+ + Caffeate => CO2 + 3,4-Dihydroxystyrene (rxn02415; conditional)
UDP-glucose + Scopoletin <=> UDP + Scopolin (rxn02568; conditional)
UDP-glucose + trans-2-Hydroxycinnamate <=> UDP + beta-D-Glucosyl-2-coumarate (rxn02634; conditional)
beta-D-Glucosyl-2-coumarate <=> beta-D-Glucosyl-2-coumarinate (rxn03203; conditional)
H+ + 2-Coumarinate <=> H2O + Rattex (rxn03403; gapfilling)
H2O + beta-D-Glucosyl-2-coumarinate <=> D-Glucose + 2-Coumarinate (rxn03402; conditional)
NADPH + H+ + Caffeyl aldehyde <=> NADP + Caffeyl alcohol (rxn04425; conditional)
S-Adenosyl-L-methionine + Caffeyl alcohol <=> S-Adenosyl-homocysteine + H+ + Coniferol (rxn04429; conditional)
NADP + Coniferol <=> NADPH + H+ + Ferulaldehyde (rxn01887; conditional)
H2O + NAD + Ferulaldehyde <=> NADH + 2 H+ + Ferulate (rxn03970; conditional)
NADPH + O2 + H+ + Ferulate => H2O + NADP + 5-Hydroxyferulate (rxn02554; conditional)
S-Adenosyl-L-methionine + 5-Hydroxyferulate <=> S-Adenosyl-homocysteine + H+ + Sinapate (rxn01712; conditional)
UDP-glucose + H+ + Sinapate <=> UDP + 1-O-Sinapoyl-beta-D-glucose (rxn01713; conditional)
L-Malate + 1-O-Sinapoyl-beta-D-glucose <=> D-Glucose + Sinapoyl malate (rxn02382; conditional)
H2O + Coniferin <=> D-Glucose + Coniferol (rxn01889; conditional)
S-Adenosyl-L-methionine + Caffeyl aldehyde <=> S-Adenosyl-homocysteine + H+ + Ferulaldehyde (rxn04428; conditional)
H2O + NADP + Ferulaldehyde <=> NADPH + 2 H+ + Ferulate (rxn03971; conditional)
S-Adenosyl-L-methionine + Isoeugenol <=> S-Adenosyl-homocysteine + H+ + Isomethyleugenol (rxn05007; conditional)
UDP-glucose + Coniferol <=> UDP + Coniferin (rxn01888; conditional)
D-Glucose + Sinapine <=> Choline + 1-O-Sinapoyl-beta-D-glucose (rxn02207; conditional)
UDP-glucose + Sinapyl alcohol <=> UDP + Syringin (rxn02575; conditional)
H2O + p-Coumaryl alcohol 4-O-glucoside <=> D-Glucose + p-Coumaryl alcohol (rxn02816; conditional)
NADPH + 5-Hydroxyferuloyl-CoA => NADP + CoA + 5-Hydroxyconiferaldehyde (rxn04423; conditional)
NADPH + H+ + 5-Hydroxyconiferaldehyde <=> NADP + 5-Hydroxyconiferyl alcohol (rxn04424; conditional)
S-Adenosyl-L-methionine + 5-Hydroxyconiferyl alcohol <=> S-Adenosyl-homocysteine + H+ + Sinapyl alcohol (rxn04431; conditional)
NADPH + O2 + H+ + Ferulaldehyde => H2O + NADP + 5-Hydroxyconiferaldehyde (rxn04426; conditional)
S-Adenosyl-L-methionine + 5-Hydroxyconiferaldehyde <=> S-Adenosyl-homocysteine + H+ + Sinapaldehyde (rxn04430; conditional)
H2O + NAD + Sinapaldehyde <=> NADH + 2 H+ + Sinapate (rxn05142; conditional)
NADPH + O2 + H+ + Coniferol => H2O + NADP + 5-Hydroxyconiferyl alcohol (rxn04427; conditional)
S-Adenosyl-L-methionine + 5-Hydroxyferuloyl-CoA <=> S-Adenosyl-homocysteine + 2 H+ + Sinapoyl-CoA (rxn04432; conditional)
ATP + CoA + 5-Hydroxyferulate => PPi + AMP + 5-Hydroxyferuloyl-CoA (rxn04437; conditional)
H2O + NADP + Sinapaldehyde <=> NADPH + 2 H+ + Sinapate (rxn05143; conditional)

The pathway above is Phenylpropanoid biosynthesis.